1,2-sn-glycerol 3-phosphate (cpd16004) in ModelSEED biochemistry

formula C38H74O8P, charge -1, mass 689.0

Synonyms: 1-2-sn-glycerol-3-phosphate-C19-C19

BiGG pa160190, pa190190

Formed in:
- 1-Acyl-sn-glycerol 3-phosphate (branched C19:0) + 10methyl stearyoyl-ACP <=> ACP + 1,2-sn-glycerol 3-phosphate (rxn10628)
- H+ + 1-hexadecanoyl-sn-glycerol 3-phosphate + 10methyl stearyoyl-ACP <=> ACP + 1,2-sn-glycerol 3-phosphate (rxn10670)
- H2O + cdp diacylglycerol (C16:0, C19:0) <=> CMP + H+ + 1,2-sn-glycerol 3-phosphate (rxn10713)
- H2O + cdp diacylglycerol (C19:0, C19:0) <=> CMP + 2 H+ + 1,2-sn-glycerol 3-phosphate (rxn10729)
Consumed in:
- CTP + H+ + 1,2-sn-glycerol 3-phosphate <=> PPi + cdp diacylglycerol (C19:0, C19:0) (rxn10675)
- CTP + 1,2-sn-glycerol 3-phosphate <=> PPi + cdp diacylglycerol (C16:0, C19:0) (rxn10679)